Reaction: (S)-carnitine (MNXM1105736) [side 1] + (R)-carnitine (MNXM1105737) [side 2] = (S)-carnitine (MNXM1105736) [side 2] + (R)-carnitine (MNXM1105737) [side 1]
Mass and charge balanced. Transport between compartments.
Compounds:
- (S)-carnitine (MNXM1105736; chebi:11060), C7H15NO3, charge 0, SMILES C[N+](C)(C)C[C@@H](O)CC(=O)[O-]
- (R)-carnitine (MNXM1105737; chebi:16347), C7H15NO3, charge 0, SMILES C[N+](C)(C)C[C@H](O)CC(=O)[O-]

The same reaction in each source database:
- ModelSEED: Carnitine [outside] + D-Carnitine [inside] = Carnitine [inside] + D-Carnitine [outside]

Names: L-carnitine/D-carnitine antiporter (periplasm); CRNt8pp; L-carnitine/D-carnitine antiporter

Source identifiers: ModelSEED rxn08264
MetaNetX MNXR190843
